Reaction: valproic acid (MNXM3115) = 2-n-Propyl-3-pentenoic acid (MNXM9863)
Not balanced or not checked.

The same reaction in each source database:
- KEGG: Valproic acid <=> 2-n-Propyl-3-pentenoic acid
- ModelSEED: Valproic acid = 2 H+ + 3-Ene-VPA

Names: R08337

Source identifiers: KEGG R08337, ModelSEED rxn11864
MetaNetX MNXR111888
